Pathway figure: Genetic Landscape of Peripheral T-Cell Lymphoma
Paper: Genetic Landscape of Peripheral T-Cell Lymphoma. Vivian Hathuc, et al. Life (Basel). 2022 Mar;12(3):410. PMC8954173, F1
Automatic matches of the figure's words to Homo sapiens gene names (unchecked): JAK3, JAK1, JAK2, TYK2, STAT3, CD28, ZAP70, CD4, LCK, VAV1, RHO, ITK, CTNNB1, LAT, GRB2

Caption: The receptors and signaling pathway components are depicted in this image and explained in detail in the body of the text. For abbreviations, please see the abbreviation list.
